# Leucine-specific-binding protein (livK, PA1074); also called L-BP, LS-BP

Organism: Pseudomonas aeruginosa PAO1
Location: Periplasm
General function: Involved in amino acid transport
Specific function: This protein is a component of the leucine-specific transport system, which is one of the two periplasmic binding protein-dependent transport systems of the high-affinity transport of the branched-chain amino acids in E.coli

## Metabolites
Adenosine triphosphate; ADP; Hydrogen ion; L-Leucine; Phosphate; Water

## Gene Ontology
Component: cell part; outer membrane-bounded periplasmic space; periplasmic space
Process: amine transport; amino acid transport; establishment of localization; transport